MNXR205461: reaction in the MetaNetX namespace

Reaction: (17Z)-hexacosenoyl-CoA + (S)-carnitine = 17Z-Hexacosenoylcarnitine + CoA
Mass and charge balanced.
Compounds:
- (17Z)-hexacosenoyl-CoA (MNXM1101945; chebi:74134), C47H80N7O17P3S, charge -4, SMILES CCCCCCCC/C=C\CCCCCCCCCCCCCCCC(=O)SCCNC(=O)CCNC(=O)[C@H](O)C(C)(C)COP(=O)([O-])OP(=O)([O-])OC[C@H]1O[C@@H](N2C=NC3=C2N=CN=C3N)[C@H](O)[C@@H]1OP(=O)([O-])[O-]
- (S)-carnitine (MNXM1105736; chebi:11060), C7H15NO3, charge 0, SMILES C[N+](C)(C)C[C@@H](O)CC(=O)[O-]
- 17Z-Hexacosenoylcarnitine (MNXM1560546; vmhM:M02111), C33H63NO4, charge 0, SMILES CCCCCCCCC=CCCCCCCCCCCCCCCCC(=O)OC(CCC(=O)[O-])[N+](C)(C)C
- CoA (MNXM727276; chebi:57287), C21H32N7O16P3S, charge -4, SMILES CC(C)(COP(=O)([O-])OP(=O)([O-])OC[C@H]1O[C@@H](N2C=NC3=C2N=CN=C3N)[C@H](O)[C@@H]1OP(=O)([O-])[O-])[C@@H](O)C(=O)NCCC(=O)NCCS

The same reaction in each source database:
- VMH HMR_2918: Coenzyme A + 17Z-Hexacosenoylcarnitine => L-Carnitine + 17Z-Hexacosenoyl Coenzyme A
- VMH HMR_2920: Coenzyme A + 17Z-Hexacosenoylcarnitine => L-Carnitine + 17Z-Hexacosenoyl Coenzyme A
